Pathway: CDP-diacylglycerol biosynthesis
Organism: Pseudomonas putida (strain GB-1)

Class: Phospholipid metabolism

Sub-pathway: CDP-diacylglycerol from sn-glycerol 3-phosphate
Step 1 of 3: Glycerol-3-phosphate acyltransferase, gene plsB (PputGB1_1126), UniProt B0KS79, EC 2.3.1.15
  sn-glycerol 3-phosphate + an acyl-CoA = a 1-acyl-sn-glycero-3-phosphate + CoA [RHEA:15325]
  Location: Cell inner membrane; Peripheral membrane protein; Cytoplasmic side
  Evidence for the pathway: by sequence model
